Candidate Homo sapiens genes, from OCR of the figure and alias matching: CCL2, RECK, MSR1, TAP1, TIMP2, NOS2, ARG1

Caption: Molecular mechanisms mediating the regulatory effects of hypoxia. Hypoxia affects the production, secretion, and activity of key Mɸ proteins in several regulatory checkpoints, generally keeping the pro-inflammatory Mɸ in check. (A) Transcriptional regulation in the M1-activated Mɸ in normoxia is based on the collaboration between NF-kB, low level of HIF-1, and additional transcription factors. In hypoxia, more HIFs are produced, and genes involved in angiogenesis, metabolism, and survival are triggered. (B) HIFs protein stability in hypoxia is increased, as the prolyl hydroxylases that target them for proteosomal degradation in normoxia are inhibited. (C) Stability of mRNA is regulated by RNA-binding proteins to the AU-rich elements (ARE) located in the 3′-UTR. (D) Post-transcriptional regulation – Riboswitch: The VEGF example illustrates how hypoxia changes secondary structures of 3′-UTR elements, and the binding of protein complexes to them, thus increasing their stability and translation. (E) Post-transcriptional regulation – microRNAs: Hypoxia modulates the expression of microRNAs that bind selected transcripts, thereby inhibiting or alleviating inhibition of their translation. (F) Post-translational regulation – Trafficking: Hypoxia retains secretory vesicles by inhibiting the actin cytoskeleton, thus attenuating the secretion of proteins such as MMP-9. Hypoxia also enhances the lysosomal degradation of other proteins, such as TNFα, which are secreted via the endosomal pathway. (G) Post-translational regulation – Localization: Hypoxia disrupts the interactions between iNOS and α-actinin-4, which anchors it to the cortical cytoskeleton, resulting in its inactivation. SV, secretory vesicles; EE, early endosomes; L, lysosome; SL, secretory lysosomes. +/- indicated reduced or inhibited transcription.
Paper: Molecular Mechanisms Regulating Macrophage Response to Hypoxia. Michal A. Rahat, et al. Front Immunol. 2011;2:45. PMC3342364, Figure 2
Pathway figure: Molecular mechanisms mediating the regulatory effects of hypoxia
